Organism: Homo sapiens
Source: PhosphoSitePlus regulatory sites

Modified sites with a known effect (4):
- S177 phosphorylation: IDPTRTIsAGKVNLG | process: carcinogenesis, induced; cell motility, induced; cell growth, induced; transcription, induced | PMID 34244488
- S201 phosphorylation: KPPDEGPsEYQTIPL | function: enzymatic activity, inhibited | process: signaling pathway regulation | note: NFkB signaling pathway | PMID 31950832
- T205 phosphorylation: EGPSEYQtIPLNKIE | function: enzymatic activity, inhibited | process: signaling pathway regulation | note: NFkB signaling pathway | PMID 31950832
- S320 phosphorylation: EAIHGLMsQVIKDKL | domain CSN5_C | function: protein stabilization | note: deubiquitinates and stabilizes PEA-15 | PMID 24710276

Protein: COPS5 (COP9 signalosome subunit 5)
Protein type: Adaptor/scaffold; DEUBIQUITINASE; EC 3.4.-.-; Nuclear receptor co-regulator; Protease; Transcription, coactivator/corepressor; Translation
UniProt: Q92905
